SynGO synapse annotation of Il1rap
GO-CAM causal activity model. Organism: Mus musculus.
Rationale: Fig.8 IL-1RAcPb and IL-1RAcP (not shown) requires PTPδ for presynaptic differentiation. Experimental description: - Overexpressed 1RAcP is of mouse species: "The entire coding sequences of mouse IL-1RAcP, IL-1RAcPb, ..."

Annotated activities:
1. activity of Il1rap [PMID 22357843]
   part of: trans-synaptic signaling by trans-synaptic complex (occurs in glutamatergic synapse (part of cerebral cortex)) [PMID 22357843]

Gene products: Il1rap